# terpinolene synthase
KEGG ortholog K21930
Symbol: AG9
EC: 4.2.3.113

## Functional classification
  KEGG Orthology (KO) > Not Included in Pathway or Brite > Unclassified: metabolism > Enzymes with EC numbers
  Enzymes > 4. Lyases > 4.2  Carbon-oxygen lyases > 4.2.3  Acting on phosphates > 4.2.3.113  terpinolene synthase

## References
  Bohlmann J et al. cDNA cloning, characterization, and functional expression of four new monoterpene synthase members of the Tpsd gene family from grand fir (Abies grandis). Arch Biochem Biophys 368:232-43 (1999) PMID:10441373
